Caption: KEGG (Kyoto Encyclopedia of Gene and Genomes) Adherens Junction pathway. The arrows identified the connection point between this pathway and the WNT/TGF-β signaling pathways.
Paper: New miRNAs network in human mesenchymal stem cells derived from skin and amniotic fluid. R Lazzarini, et al. Int J Immunopathol Pharmacol. 2016 Sep;29(3):523-528. PMC5806755, Figure 1
Pathway figure: KEGG (Kyoto Encyclopedia of Gene and Genomes) Adherens Junction pathway
